Reaction: Arsenate <-> Arsenate (SABIO-RK)

Saccharomyces cerevisiae:
  Arsenate => Arsenate; rate law Inhibition; pH 4.5; Km(Arsenate) 8e-06 M, concentration(Arsenate) 1e-06 to 0.0001 M
  Arsenate => Arsenate; rate law Michaelis-Menten; pH 4.5; concentration(Arsenate) 1e-06 to 0.0001 M, concentration(ATP) 3.75e-06 ± 2.5e-07 mol g^-1, Km(Arsenate) 1.55e-05 ± 2.3e-06 M, Vmax 2.217e-07 ± 2e-08 mol s^-1 g^-1
  Arsenate => Arsenate; rate law Michaelis-Menten modified; pH 5, 25 °C; concentration(Arsenate) 1e-06 to 0.02 M, Km(Arsenate) 4e-06 M, Km(Arsenate) 0.00044 M, Vmax 7.778e-10 mol s^-1 g^-1, Vmax 4e-09 mol s^-1 g^-1